Pathway figure: Excessive intake of sugar: An accomplice of inflammation
Paper: Excessive intake of sugar: An accomplice of inflammation. Xiao Ma, et al. Front Immunol. 2022;13:988481. PMC9471313, F3
Text mining of the figure suggests these Homo sapiens genes: TLR4, IL1B, TNF, LCN2, MT-CO2
Text mining of the figure suggests these Mus musculus genes: Tlr4, Tnf, Lcn2, mt-Co2

Caption: Regulation of the gut microbiome by dietary sugars. Excessive consumption of dietary sugars reduces the production of short-chain fatty acids in the gut, which can lead to impaired gut barriers. This results in a rapid increase in infiltration of neutrophils while accelerating the transfer of Parabacteroides, ie, lipopolysaccharide (LPS). The binding of LPS to TOLL-like receptor 4 (TLR4) activates the nuclear factor-κB (NF-κB) signaling pathway, and finally induces the production of inflammatory factors IL-6, IL-1β and TNF-α. On the other hand, the excessive dietary sugar content makes Bacillus fragilis and Prevotella abundant, thereby destroying the intestinal mucosa. In the meanwhile, the relative abundance of sugar-soluble bacteria Sutterellaceae increased while the abundance of Lachnospiraceae and Lactobacillaceae, which belonged to Firmicutes, decreased, eventually increasing the levels of inflammatory cytokines IL-6, TNF-a, Lcn2 and Cox2. Increased neutrophil infiltration and inflammatory factor production aggravate the occurrence and development of IBD.
